4-hydroxyphenylacetate degradation in Escherichia coli (strain SE11)

Class: Aromatic compound metabolism

Sub-pathway: pyruvate and succinate semialdehyde from 4-hydroxyphenylacetate
Step 7 of 7: 4-hydroxy-2-oxo-heptane-1,7-dioate aldolase, gene hpcH (ECSE_4624), UniProt B6I2N1, EC 4.1.2.52
  4-hydroxy-2-oxoheptanedioate = succinate semialdehyde + pyruvate [RHEA:25788]
  Cofactors: a divalent metal cation
  Evidence for the pathway: by sequence model
